Organism: Alkaliphilus metalliredigens (strain QYMF)

Sub-pathway: UDP from UMP (UMPK route)
Step 1 of 1: Uridylate kinase, gene pyrH (Amet_2687), UniProt A6TRM1, EC 2.7.4.22
  UMP + ATP = UDP + ADP [RHEA:24400]
  Regulation: Allosterically activated by GTP. Inhibited by UTP.
  Location: Cytoplasm
  Evidence for the pathway: by sequence model

Pathway: CTP biosynthesis via de novo pathway (pyrimidine metabolism) in Alkaliphilus metalliredigens (strain QYMF).
